Relations of Homo sapiens HSF1 in PhosphoSitePlus, through Pathway Commons

HSF1 has its phosphorylation controlled by AKT1 [PMID 11447121, 12659875, 15760475, 18220336, 19276368, 19690332 and 57 more]; AKT2 [PMID 11447121, 15760475, 18220336, 19276368, 19690332, 20068231 and 56 more]; AKT3 [PMID 11447121, 15760475, 22496356, 23587601, 24746225, 25380824 and 7 more]; CAMK2A [PMID 7623826, 7760831, 8622685, 11447121, 15760475, 22496356 and 10 more]; CSNK2A2 [PMID 12659875, 35080342]; DAPK1 [PMID 11447121, 15760475, 22496356, 23587601, 24746225, 25380824 and 7 more]; DYRK2 [PMID 8940068, 9535852, 12646186, 12665592, 12917326, 15302935 and 103 more]; GSK3B [PMID 8940068, 8946918, 9121459, 9535852, 9660838, 12646186 and 56 more]; MAP2K1 [PMID 15760475, 18220336, 19276368, 19690332, 20068231, 21983960 and 50 more]; MAPK1 [PMID 8940068, 8946918, 9121459, 12917326, 15364926, 15760475 and 55 more]; MAPK11 [PMID 8940068, 9535852, 12646186, 12665592, 12917326, 15302935 and 95 more]; MAPK12 [PMID 8940068, 9535852, 12646186, 12665592, 12917326, 15302935 and 95 more]; MAPK13 [PMID 8940068, 9535852, 12646186, 12665592, 12917326, 15302935 and 95 more]; MAPK14 [PMID 8940068, 9535852, 12646186, 12665592, 12917326, 15302935 and 95 more]; MAPK3 [PMID 8940068, 8946918, 9121459, 9535852, 12646186, 12665592 and 93 more]; MAPKAPK2 [PMID 15760475, 16278218, 21712546, 23312004, 23749302, 23911959 and 4 more]; MTOR [PMID 8940068, 9535852, 12646186, 12665592, 12917326, 15302935 and 92 more]; PIM2 [PMID 23911959, 31409638]; PLK1 [PMID 15760475, 18794143, 19934326, 21712546, 23186163, 25159151 and 3 more]; PRKAA1 [PMID 15760475, 16278218, 21712546, 23312004, 23749302, 23911959 and 4 more]; PRKACA [PMID 18452278, 21085490, 21983960, 22216146, 22768106, 25963659 and 5 more].